Dihydroxyfumarate (cpd00718) in ModelSEED biochemistry

formula C4H2O6, charge -2, mass 146.0; SMILES O=C([O-])/C(O)=C(\O)C(=O)[O-]; InChIKey BZCOSCNPHJNQBP-OWOJBTEDSA-L

Synonyms: (2E)-2,3-dihydroxybut-2-enedioate; 2-hydroxy-3-oxobutanedioate; 2-hydroxy-3-oxosuccinate dianion; Dihydroxyfumaric acid

KEGG C00975; MetaCyc CPD-640; ChEBI 17795, 58265

Formed in:
- NAD + meso-Tartrate <=> NADH + H+ + Dihydroxyfumarate (rxn01846, EC 1.3.1.7)
- NAD + Tartrate <=> NADH + H+ + Dihydroxyfumarate (rxn48965)
- NAD + tartrate <=> NADH + H+ + Dihydroxyfumarate (rxn49230)
Consumed in:
- H+ + Dihydroxyfumarate => CO2 + Hydroxypyruvate (rxn01012)
- H+ + Dihydroxyfumarate => CO2 + Tartronate semialdehyde (rxn02242, EC 4.1.1.54)
- Dihydroxyfumarate <=> Oxaloglycolate (rxn02243)
- NADH + 2 H+ + Dihydroxyfumarate => NAD + CO2 + Glycerate (rxn48813)
- NADPH + 2 H+ + Dihydroxyfumarate => NADP + CO2 + Glycerate (rxn48814)